Pathway: L-tryptophan biosynthesis
Organism: Salmonella paratyphi A (strain AKU_12601)

Class: Amino-acid biosynthesis

Sub-pathway: L-tryptophan from chorismate
Step 5 of 5: Tryptophan synthase alpha chain, gene trpA (SSPA1069), UniProt B5BIC0, EC 4.2.1.20
  (1S,2R)-1-C-(indol-3-yl)glycerol 3-phosphate + L-serine = D-glyceraldehyde 3-phosphate + L-tryptophan + H2O [RHEA:10532]
  Function: The alpha subunit is responsible for the aldol cleavage of indoleglycerol phosphate to indole and glyceraldehyde 3-phosphate.
  Evidence for the pathway: by sequence model
Step 5 of 5: Tryptophan synthase beta chain, gene trpB (SSPA1070), UniProt B5BIC1, EC 4.2.1.20
  (1S,2R)-1-C-(indol-3-yl)glycerol 3-phosphate + L-serine = D-glyceraldehyde 3-phosphate + L-tryptophan + H2O [RHEA:10532]
  Cofactors: pyridoxal 5'-phosphate
  Evidence for the pathway: by sequence model
